glyceraldehyde-3-phosphate dehydrogenase (phosphorylating) (type I) (EC 1.2.1.12): catalytic mechanism

Glyceraldehyde-3-phosphate dehydrogenase (GAPDH) is the enzyme responsible for the interconversion of 1,3-diphosphoglycerate and glyceraldehyde-3-phosphate, a central step in glycolysis and gluconeogenesis.
Reference protein: Glyceraldehyde-3-phosphate dehydrogenase,  (P56649) of Panulirus versicolor (Painted spiny lobster) (Palinurus versicolor)
Reaction: hydrogenphosphate (CHEBI:43474) + D-glyceraldehyde 3-phosphate(2-) (CHEBI:59776) + NAD(1-) (CHEBI:57540) => 3-phosphonato-D-glyceroyl phosphate(4-) (CHEBI:57604) + hydron (CHEBI:15378) + NADH(2-) (CHEBI:57945)

Catalytic residues:
- Cys148 (Cys149 in PDB 1szj chain G, CATH 3.30.360.10): covalent catalysis, proton shuttle (general acid/base)
- His175 (His176 in PDB 1szj chain G, CATH 3.30.360.10): proton shuttle (general acid/base)

Mechanism proposal 1 (rating 2 of 3): The mechanism for this enzyme is relatively poorly understood. It is thought that the reaction proceeds through a covalent intermediate between the substrate and Cys149. The final step of the reaction is a phosphorylation, after which the product dissociates from the active site.
Step 1. 
References: Preliminary crystallographic studies of lobster D-glyceraldehyde-3-phosphate dehydrogenase and the modified enzyme carrying the fluorescent derivative. (PMID:6655693); Structure of active site carboxymethylated D-glyceraldehyde-3-phosphate dehydrogenase from Palinurus versicolor. (PMID:10191140)
